Thermodynamics of the reactions of glutamine-pyruvate aminotransaminase (EC 2.6.1.15), NIST TECRDB

L-glutamine(aq) + pyruvate(aq) = 2-oxoglutaramate(aq) + L-alanine(aq)
  Cooper A.J.L.; Meister A.; Biochemistry; 11 661 (1972). Method: spectrophotometry. Buffer: Tris (0.050 mol dm-3) + HCl.
  - K' 340, T 310.15 K, pH 8.4, rating B
L-glutamine(aq) + glyoxylate(aq) = 2-oxoglutaramate(aq) + glycine(aq)
  Cooper A.J.L.; Meister A.; Biochemistry; 11 661 (1972). Method: spectrophotometry. Buffer: Tris (0.050 mol dm-3) + HCl.
  - K' 607, T 310.15 K, pH 8.4, rating B